Curated lipid reactions of one Homo sapiens enzyme (SwissLipids):

1. 1 (9Z)-octadecenoate + 1 L-phenylalanine => 1 N-(9Z-octadecenoyl)-L-phenylalanine + 1 H2O (RHEA:51301)
2. 1 H2O + 1 N-(9Z-octadecenoyl)-L-leucine <= 1 L-leucine + 1 (9Z)-octadecenoate (RHEA:51362)
3. H2O + N-(9Z-octadecenoyl)-L-phenylalanine => (9Z)-octadecenoate + L-phenylalanine (RHEA:51302)
4. 1 N-(9Z-octadecenoyl)-L-leucine + 1 H2O => 1 (9Z)-octadecenoate + 1 L-leucine (RHEA:51361)

This is PM20D1 (N-fatty-acyl-amino acid synthase/hydrolase PM20D1, Q6GTS8), Homo sapiens.